Dmrtc2 (MGI:MGI:1918491)
GO-CAM causal activity model. Organism: Mus musculus.

Annotated activities:
- Dmrtc2 has identical protein binding; input Dmrtc2 [physical interaction: PMID 17605809]
- Dmrtc2 acts causally upstream of or within male meiosis I (occurs in testis; occurs in primary spermatocyte) [mutant phenotype: PMID 17447844]
- Dmrtc2 acts causally upstream of or within heterochromatin organization [mutant phenotype: PMID 17447844]
- Dmrtc2 acts causally upstream of or within spermatid nucleus elongation [mutant phenotype: PMID 17098235]
- Dmrtc2 has sequence-specific DNA binding [direct assay: PMID 17605809]
Other statements:
- Dmrtc2 (located in XY body (part of testis; part of primary spermatocyte)) [direct assay: PMID 17447844]